Curated chemical-gene interactions, Comparative Toxicogenomics Database
Organism: Rattus norvegicus

The compound results in decreased activity of protein:
- Gsta3, Gstm2 (PMID 8968379)

Compound: Cibacron Blue F 3GA (MeSH C012842)
